SLC7A3 (Homo sapiens): relations recorded in Comparative Toxicogenomics Database
This database curates links between chemicals and genes. Its gene-to-gene pairs are inferred by rule, often only because both genes are linked to the same chemical, so the cited papers may not show a direct effect.

SLC7A3 has its expression controlled by FGF2 [PMID 37664457]; NOG [PMID 27188386].
SLC7A3 is affected by CGP 52608 [PMID 28238834]; N-methyl-4-phenylpyridinium [PMID 22776087, 24810058, 28801915]; benzo[a]pyrene [PMID 27901495]; bis(2-ethylhexyl) phthalate [PMID 31163220]; bisphenol A [PMID 37567409]; carbamazepine [PMID 25979313]; dorsomorphin [PMID 27188386]; entinostat [PMID 26272509, 27188386]; hydroquinone O-beta-D-glucopyranoside [PMID 17103032]; methotrexate [PMID 24449571]; paracetamol [PMID 26690555]; permethrin [PMID 37047231]; phenylmercury acetate [PMID 26272509, 27188386]; sunitinib [PMID 31533062]; thimerosal [PMID 27188386]; trichostatin A [PMID 24935251, 26272509, 27188386]; triclosan [PMID 30510588]; vorinostat [PMID 27188386].
SLC7A3 is in a complex with RORA.